Organism: Homo sapiens
Source: DGIdb, category

Members (153):
- 2, A2M, A2ML1, AGT, AMBP, ANOS1, APLP2, APP, APPL2, AVP, BIRC5, BIRC6, BIRC7, C3, C4A, C4B, C5, CARD16, CARD17P, CARD18, CARD8, CAST, CD109, CD27, COL28A1, COL6A3, COL7A1, CPAMD8, CRIM1, CST1, CST11, CST2, CST3, CST4, CST5, CST6, CST7, CST8, CST9, CST9L, CST9LP1, CSTA, CSTB, CSTL1, EPPIN, FETUB, GPX1, HMSD, HRG, HSPA5
- ITIH1, ITIH2, ITIH3, ITIH4, ITIH5, ITIH6, KNG1, LCN1, LXN, MT3, NAIP, OPRPN, OVOS1, PAPLN, PCSK1N, PEBP1, PI15, PI16, PI3, PSMF1, PZP, R3HDML, RECK, RENBP, SERPINA1, SERPINA10, SERPINA11, SERPINA12, SERPINA13P, SERPINA2, SERPINA3, SERPINA4, SERPINA5, SERPINA6, SERPINA7, SERPINA9, SERPINB1, SERPINB10, SERPINB11, SERPINB12, SERPINB13, SERPINB2, SERPINB3, SERPINB4, SERPINB5, SERPINB6, SERPINB7, SERPINB8, SERPINB9, SERPINC1
- SERPIND1, SERPINE1, SERPINE2, SERPINE3, SERPINF1, SERPINF2, SERPING1, SERPINH1, SERPINI1, SERPINI2, SIMC1, SLPI, SPINK1, SPINK13, SPINK14, SPINK2, SPINK4, SPINK5, SPINK6, SPINK7, SPINK8, SPINK9, SPINT1, SPINT2, SPINT3, SPINT4, SPOCK1, SPOCK2, SPOCK3, SSPOP, TFPI, TFPI2, TIMP1, TIMP2, TIMP3, TIMP4, TRIAP1, UMODL1, WFDC1, WFDC10A, WFDC10B, WFDC11, WFDC12, WFDC13, WFDC2, WFDC3, WFDC5, WFDC6, WFDC8, WFDC9
- WFIKKN1, WFIKKN2, XIAP

Category: PROTEASE INHIBITOR